NOTCH2NLB: pathway-derived functional interactions
Reactome functional interaction network. Organism: Homo sapiens.

- NOTCH2NLB is functionally linked, without direction, to [activation, inhibition, same complex, shared input] DLL1.
- NOTCH2NLB is functionally linked, without direction, to [activation, inhibition] DLL4, JAG1, JAG2, NOTCH2.